Subunit: ANTXR2
Organism: Homo sapiens

Complexes listed under this subunit:
- ANTXR2 x2 [PDB; PDB:8fzu, PDB:8fz4, PDB:8fzv]